Cold shock-like protein CspC (cspC, b1823, UniProt P0A9Y6)

Organism: Escherichia coli K-12 MG1655
General function: transcription, DNA-templated

Gene Ontology:
Function: chaperone binding; cytoplasm; membrane; negative regulation of DNA-templated transcription, termination; RNA binding; RNA binding transcription antitermination factor activity; single-stranded DNA binding; transcription antitermination; transcription, DNA-templated